# 2,2',3-trihydroxy-3'-methoxy-5,5'-dicarboxybiphenyl:oxygen 1,2-oxidoreductase (decyclizing)
KEGG reaction R09276

[Equation]
2,2',3-Trihydroxy-3'-methoxy-5,5'-dicarboxybiphenyl + Oxygen <=> 4-[2-(5-Carboxy-2-hydroxy-3-methoxyphenyl)-2-oxoethylidene]-2-hydroxy-2-pentenedioate

[Compounds]
- Oxygen (C00007, O2)
- 2,2',3-Trihydroxy-3'-methoxy-5,5'-dicarboxybiphenyl (C18348, C15H12O8)
- 4-[2-(5-Carboxy-2-hydroxy-3-methoxyphenyl)-2-oxoethylidene]-2-hydroxy-2-pentenedioate (C18349, C15H12O10)

[Substrate-product pairs]
- 2,2',3-Trihydroxy-3'-methoxy-5,5'-dicarboxybiphenyl / 4-[2-(5-Carboxy-2-hydroxy-3-methoxyphenyl)-2-oxoethylidene]-2-hydroxy-2-pentenedioate (RC01306)

[Pathways]
- Aminobenzoate degradation (map00627)
- Microbial metabolism in diverse environments (map01120)

[Orthologs]
- OH-DDVA oxygenase (ligZ, K15061)

[Comment]
- meta-cleavage oxygenase, ligZ
